Organism: Homo sapiens
Source: CORUM
Purification: coimmunoprecipitation
Reference: PMID 15692563

Subunits (2):
- PACS1 (phosphofurin acidic cluster sorting protein 1): Phosphofurin acidic cluster sorting protein 1
- PKD2 (polycystin 2, transient receptor potential cation channel): Polycystin-2

Complex: PKD2-PACS1 complex
Functions: monoatomic ion channel activity
Disease: Mutations of PKD2, a member of the TRP family of cation channels, cause autosomal dominant polycystic kidney disease.
